Organism: Homo sapiens (Human)

Member: CMP-N-acetylneuraminate-beta-galactosamide-alpha-2,3-sialyltransferase 4, gene ST3GAL4, UniProt Q11206, EC 2.4.3.2, 2.4.3.4, 2.4.3.6
  a beta-D-galactosyl-(1->3)-N-acetyl-beta-D-galactosaminyl derivative + CMP-N-acetyl-beta-neuraminate => an N-acetyl-alpha-neuraminyl-(2->3)-beta-D-galactosyl-(1->3)-N-acetyl-beta-D-galactosaminyl derivative + CMP + H(+) [RHEA:52380] PMID:8288606
  a beta-D-galactosyl-(1->3)-N-acetyl-alpha-D-galactosaminyl derivative + CMP-N-acetyl-beta-neuraminate => an N-acetyl-alpha-neuraminyl-(2->3)-beta-D-galactosyl-(1->3)-N-acetyl-alpha-D-galactosaminyl derivative + CMP + H(+) [RHEA:21616] PMID:8288606
  a beta-D-galactosyl-(1->4)-N-acetyl-beta-D-glucosaminyl derivative + CMP-N-acetyl-beta-neuraminate => an N-acetyl-alpha-neuraminyl-(2->3)-beta-D-galactosyl-(1->4)-N-acetyl-beta-D-glucosaminyl derivative + CMP + H(+) [RHEA:52316] PMID:37632720, PMID:8288606, PMID:8611500
  a ganglioside GM1 (d18:1(4E)) + CMP-N-acetyl-beta-neuraminate => a ganglioside GD1a (d18:1(4E)) + CMP + H(+) [RHEA:18021] PMID:8288606
  a ganglioside GA1 (d18:1(4E)) + CMP-N-acetyl-beta-neuraminate => a ganglioside GM1b (d18:1(4E)) + CMP + H(+) [RHEA:47560] PMID:8288606
  a ganglioside GT1c (d18:1(4E)) + CMP-N-acetyl-beta-neuraminate => a ganglioside GQ1c (d18:1(4E)) + CMP + H(+) [RHEA:47588]
  a neolactoside nLc4Cer + CMP-N-acetyl-beta-neuraminate => a neolactoside IV(3)-alpha-NeuAc-nLc4Cer + CMP + H(+) [RHEA:65432] PMID:8611500
  a neolactoside nLc4Cer(d18:1(4E)) + CMP-N-acetyl-beta-neuraminate => a neolactoside IV(3)-alpha-NeuAc-nLc4Cer(d18:1(4E)) + CMP + H(+) [RHEA:18913] PMID:8611500
  an N(4)-{beta-D-Gal-(1->4)-beta-D-GlcNAc-(1->2)-alpha-D-Man-(1->3)-[beta-D-Gal-(1->4)-beta-D-GlcNAc-(1->2)-alpha-D-Man-(1->6)]-beta-D-Man-(1->4)-beta-D-GlcNAc-(1->4)-[alpha-L-Fuc-(1->6)]-beta-D-GlcNAc}-L-asparaginyl-[protein] + 2 CMP-N-acetyl-beta-neuraminate => an N(4)-{alpha-Neu5Ac-(2->3)-beta-D-Gal-(1->4)-beta-D-GlcNAc-(1->2)-alpha-D-Man-(1->3)-[alpha-Neu5Ac-(2->3)-beta-D-Gal-(1->4)-beta-D-GlcNAc-(1->2)-alpha-D-Man-(1->6)]-beta-D-Man-(1->4)-beta-D-GlcNAc-(1->4)-[alpha-L-Fuc-(1->6)]-beta-D-GlcNAc}-L-asparaginyl-[protein] + 2 CMP + 2 H(+) [RHEA:85299] PMID:37632720
  an N(4)-{alpha-Neu5Ac-(2->6)-beta-D-Gal-(1->4)-beta-D-GlcNAc-(1->2)-alpha-D-Man-(1->3)-[beta-D-Gal-(1->4)-beta-D-GlcNAc-(1->2)-alpha-D-Man-(1->6)]-beta-D-Man-(1->4)-beta-D-GlcNAc-(1->4)-[alpha-L-Fuc-(1->6)]-beta-D-GlcNAc}-L-asparaginyl-[protein] + CMP-N-acetyl-beta-neuraminate => an N(4)-{alpha-Neu5Ac-(2->6)-beta-D-Gal-(1->4)-beta-D-GlcNAc-(1->2)-alpha-D-Man-(1->3)-[alpha-Neu5Ac-(2->3)-beta-D-Gal-(1->4)-beta-D-GlcNAc-(1->2)-alpha-D-Man-(1->6)]-beta-D-Man-(1->4)-beta-D-GlcNAc-(1->4)-[alpha-L-Fuc-(1->6)]-beta-D-GlcNAc}-L-asparaginyl-[protein] + CMP + H(+) [RHEA:85295] PMID:37632720
  an N(4)-{beta-D-GlcNAc-(1->2)-alpha-D-Man-(1->3)-[beta-D-Gal-(1->4)-beta-D-GlcNAc-(1->2)-alpha-D-Man-(1->6)]-beta-D-Man-(1->4)-beta-D-GlcNAc-(1->4)-[alpha-L-Fuc-(1->6)]-beta-D-GlcNAc}-L-asparaginyl-[protein] + CMP-N-acetyl-beta-neuraminate => an N(4)-{beta-D-GlcNAc-(1->2)-alpha-D-Man-(1->3)-[alpha-Neu5Ac-(2->3)-beta-D-Gal-(1->4)-beta-D-GlcNAc-(1->2)-alpha-D-Man-(1->6)]-beta-D-Man-(1->4)-beta-D-GlcNAc-(1->4)-[alpha-L-Fuc-(1->6)]-beta-D-GlcNAc}-L-asparaginyl-[protein] + CMP + H(+) [RHEA:85287] PMID:37632720
  an N(4)-{beta-D-Gal-(1->4)-beta-D-GlcNAc-(1->2)-alpha-D-Man-(1->3)-[alpha-Neu5Ac-(2->6)-beta-D-Gal-(1->4)-beta-D-GlcNAc-(1->2)-alpha-D-Man-(1->6)]-beta-D-Man-(1->4)-beta-D-GlcNAc-(1->4)-[alpha-L-Fuc-(1->6)]-beta-D-GlcNAc}-L-asparaginyl-[protein] + CMP-N-acetyl-beta-neuraminate => an N(4)-{alpha-Neu5Ac-(2->3)-beta-D-Gal-(1->4)-beta-D-GlcNAc-(1->2)-alpha-D-Man-(1->3)-[alpha-Neu5Ac-(2->6)-beta-D-Gal-(1->4)-beta-D-GlcNAc-(1->2)-alpha-D-Man-(1->6)]-beta-D-Man-(1->4)-beta-D-GlcNAc-(1->4)-[alpha-L-Fuc-(1->6)]-beta-D-GlcNAc}-L-asparaginyl-[protein] + CMP + H(+) [RHEA:85263] PMID:37632720
  an N(4)-{beta-D-Gal-(1->4)-beta-D-GlcNAc-(1->2)-alpha-D-Man-(1->3)-[beta-D-GlcNAc-(1->2)-alpha-D-Man-(1->6)]-beta-D-Man-(1->4)-beta-D-GlcNAc-(1->4)-[alpha-L-Fuc-(1->6)]-beta-D-GlcNAc}-L-asparaginyl-[protein] + CMP-N-acetyl-beta-neuraminate => an N(4)-{alpha-Neu5Ac-(2->3)-beta-D-Gal-(1->4)-beta-D-GlcNAc-(1->2)-alpha-D-Man-(1->3)-[beta-D-GlcNAc-(1->2)-alpha-D-Man-(1->6)]-beta-D-Man-(1->4)-beta-D-GlcNAc-(1->4)-[alpha-L-Fuc-(1->6)]-beta-D-GlcNAc}-L-asparaginyl-[protein] + CMP + H(+) [RHEA:85267] PMID:37632720
  an N(4)-{beta-D-Gal-(1->4)-beta-D-GlcNAc-(1->2)-alpha-D-Man-(1->3)-[beta-D-GlcNAc-(1->4)]-[beta-D-Gal-(1->4)-beta-D-GlcNAc-(1->2)-alpha-D-Man-(1->6)]-beta-D-Man-(1->4)-beta-D-GlcNAc-(1->4)-[alpha-L-Fuc-(1->6)]-beta-D-GlcNAc}-L-asparaginyl-[protein] + 2 CMP-N-acetyl-beta-neuraminate => an N(4)-{alpha-Neu5Ac-(2->3)-beta-D-Gal-(1->4)-beta-D-GlcNAc-(1->2)-alpha-D-Man-(1->3)-[beta-D-GlcNAc-(1->4)]-[alpha-Neu5Ac-(2->3)-beta-D-Gal-(1->4)-beta-D-GlcNAc-(1->2)-alpha-D-Man-(1->6)]-beta-D-Man-(1->4)-beta-D-GlcNAc-(1->4)-[alpha-L-Fuc-(1->6)]-beta-D-GlcNAc}-L-asparaginyl-[protein] + 2 CMP + 2 H(+) [RHEA:85371] PMID:37632720
  an N(4)-{beta-D-GlcNAc-(1->2)-alpha-D-Man-(1->3)-[beta-D-GlcNAc-(1->4)]-[beta-D-Gal-(1->4)-beta-D-GlcNAc-(1->2)-alpha-D-Man-(1->6)]-beta-D-Man-(1->4)-beta-D-GlcNAc-(1->4)-[alpha-L-Fuc-(1->6)]-beta-D-GlcNAc}-L-asparaginyl-[protein] + CMP-N-acetyl-beta-neuraminate => an N(4)-{beta-D-GlcNAc-(1->2)-alpha-D-Man-(1->3)-[beta-D-GlcNAc-(1->4)]-[alpha-Neu5Ac-(2->3)-beta-D-Gal-(1->4)-beta-D-GlcNAc-(1->2)-alpha-D-Man-(1->6)]-beta-D-Man-(1->4)-beta-D-GlcNAc-(1->4)-[alpha-L-Fuc-(1->6)]-beta-D-GlcNAc}-L-asparaginyl-[protein] + CMP + H(+) [RHEA:85383] PMID:37632720
  an N(4)-{beta-D-Gal-(1->4)-beta-D-GlcNAc-(1->2)-alpha-D-Man-(1->3)-[beta-D-GlcNAc-(1->4)]-[alpha-Neu5Ac-(2->6)-beta-D-Gal-(1->4)-beta-D-GlcNAc-(1->2)-alpha-D-Man-(1->6)]-beta-D-Man-(1->4)-beta-D-GlcNAc-(1->4)-[alpha-L-Fuc-(1->6)]-beta-D-GlcNAc}-L-asparaginyl-[protein] + CMP-N-acetyl-beta-neuraminate => an N(4)-{alpha-Neu5Ac-(2->3)-beta-D-Gal-(1->4)-beta-D-GlcNAc-(1->2)-alpha-D-Man-(1->3)-[beta-D-GlcNAc-(1->4)]-[alpha-Neu5Ac-(2->6)-beta-D-Gal-(1->4)-beta-D-GlcNAc-(1->2)-alpha-D-Man-(1->6)]-beta-D-Man-(1->4)-beta-D-GlcNAc-(1->4)-[alpha-L-Fuc-(1->6)]-beta-D-GlcNAc}-L-asparaginyl-[protein] + CMP + H(+) [RHEA:85379] PMID:37632720
  Location: Golgi apparatus, Golgi stack membrane; Single-pass type II membrane protein. Secreted
  Evidence for the pathway: curator inference (PMID:37632720, PMID:8288606)
Member: Beta-galactoside alpha-2,6-sialyltransferase 1, gene ST6GAL1, UniProt P15907, EC 2.4.3.1
  a beta-D-galactoside + CMP-N-acetyl-beta-neuraminate => an N-acetyl-alpha-neuraminyl-(2->6)-beta-D-galactosyl derivative + CMP + H(+) [RHEA:52104] PMID:21081508, PMID:23999306, PMID:25733881, PMID:36280670, PMID:37632720
  an N(4)-{beta-D-Gal-(1->4)-beta-D-GlcNAc-(1->2)-alpha-D-Man-(1->3)-[beta-D-Gal-(1->4)-beta-D-GlcNAc-(1->2)-alpha-D-Man-(1->6)]-beta-D-Man-(1->4)-beta-D-GlcNAc-(1->4)-[alpha-L-Fuc-(1->6)]-beta-D-GlcNAc}-L-asparaginyl-[protein] + CMP-N-acetyl-beta-neuraminate => an N(4)-{alpha-Neu5Ac-(2->6)-beta-D-Gal-(1->4)-beta-D-GlcNAc-(1->2)-alpha-D-Man-(1->3)-[beta-D-Gal-(1->4)-beta-D-GlcNAc-(1->2)-alpha-D-Man-(1->6)]-beta-D-Man-(1->4)-beta-D-GlcNAc-(1->4)-[alpha-L-Fuc-(1->6)]-beta-D-GlcNAc}-L-asparaginyl-[protein] + CMP + H(+) [RHEA:83927] PMID:25733881, PMID:37632720
  an N(4)-{alpha-Neu5Ac-(2->6)-beta-D-Gal-(1->4)-beta-D-GlcNAc-(1->2)-alpha-D-Man-(1->3)-[beta-D-Gal-(1->4)-beta-D-GlcNAc-(1->2)-alpha-D-Man-(1->6)]-beta-D-Man-(1->4)-beta-D-GlcNAc-(1->4)-[alpha-L-Fuc-(1->6)]-beta-D-GlcNAc}-L-asparaginyl-[protein] + CMP-N-acetyl-beta-neuraminate => an N(4)-{alpha-Neu5Ac-(2->6)-beta-D-Gal-(1->4)-beta-D-GlcNAc-(1->2)-alpha-D-Man-(1->3)-[alpha-Neu5Ac-(2->6)-beta-D-Gal-(1->4)-beta-D-GlcNAc-(1->2)-alpha-D-Man-(1->6)]-beta-D-Man-(1->4)-beta-D-GlcNAc-(1->4)-[alpha-L-Fuc-(1->6)]-beta-D-GlcNAc}-L-asparaginyl-[protein] + CMP + H(+) [RHEA:83931] PMID:25733881, PMID:37632720
  an N(4)-{beta-D-GlcNAc-(1->2)-alpha-D-Man-(1->3)-[beta-D-Gal-(1->4)-beta-D-GlcNAc-(1->2)-alpha-D-Man-(1->6)]-beta-D-Man-(1->4)-beta-D-GlcNAc-(1->4)-[alpha-L-Fuc-(1->6)]-beta-D-GlcNAc}-L-asparaginyl-[protein] + CMP-N-acetyl-beta-neuraminate => an N(4)-{beta-D-GlcNAc-(1->2)-alpha-D-Man-(1->3)-[alpha-Neu5Ac-(2->6)-beta-D-Gal-(1->4)-beta-D-GlcNAc-(1->2)-alpha-D-Man-(1->6)]-beta-D-Man-(1->4)-beta-D-GlcNAc-(1->4)-[alpha-L-Fuc-(1->6)]-beta-D-GlcNAc}-L-asparaginyl-[protein] + CMP + H(+) [RHEA:85275] PMID:37632720
  an N(4)-{beta-D-Gal-(1->4)-beta-D-GlcNAc-(1->2)-alpha-D-Man-(1->3)-[beta-D-Gal-(1->4)-beta-D-GlcNAc-(1->2)-alpha-D-Man-(1->6)]-beta-D-Man-(1->4)-beta-D-GlcNAc-(1->4)-beta-D-GlcNAc}-L-asparaginyl-[protein] + CMP-N-acetyl-beta-neuraminate => an N(4)-{alpha-Neu5Ac-(2->6)-beta-D-Gal-(1->4)-beta-D-GlcNAc-(1->2)-alpha-D-Man-(1->3)-[beta-D-Gal-(1->4)-beta-D-GlcNAc-(1->2)-alpha-D-Man-(1->6)]-beta-D-Man-(1->4)-beta-D-GlcNAc-(1->4)-beta-D-GlcNAc}-L-asparaginyl-[protein] + CMP + H(+) [RHEA:82947] PMID:36280670
  an N(4)-{alpha-Neu5Ac-(2->6)-beta-D-Gal-(1->4)-beta-D-GlcNAc-(1->2)-alpha-D-Man-(1->3)-[beta-D-Gal-(1->4)-beta-D-GlcNAc-(1->2)-alpha-D-Man-(1->6)]-beta-D-Man-(1->4)-beta-D-GlcNAc-(1->4)-beta-D-GlcNAc}-L-asparaginyl-[protein] + CMP-N-acetyl-beta-neuraminate => an N(4)-{alpha-Neu5Ac-(2->6)-beta-D-Gal-(1->4)-beta-D-GlcNAc-(1->2)-alpha-D-Man-(1->3)-[alpha-Neu5Ac-(2->6)-beta-D-Gal-(1->4)-beta-D-GlcNAc-(1->2)-alpha-D-Man-(1->6)]-beta-D-Man-(1->4)-beta-D-GlcNAc-(1->4)-beta-D-GlcNAc}-L-asparaginyl-[protein] + CMP + H(+) [RHEA:84119] PMID:36280670
  an N(4)-{beta-D-GlcNAc-(1->2)-alpha-D-Man-(1->3)-[beta-D-GlcNAc-(1->4)]-[beta-D-Gal-(1->4)-beta-D-GlcNAc-(1->2)-alpha-D-Man-(1->6)]-beta-D-Man-(1->4)-beta-D-GlcNAc-(1->4)-[alpha-L-Fuc-(1->6)]-beta-D-GlcNAc}-L-asparaginyl-[protein] + CMP-N-acetyl-beta-neuraminate => an N(4)-{beta-D-GlcNAc-(1->2)-alpha-D-Man-(1->3)-[beta-D-GlcNAc-(1->4)]-[alpha-Neu5Ac-(2->6)-beta-D-Gal-(1->4)-beta-D-GlcNAc-(1->2)-alpha-D-Man-(1->6)]-beta-D-Man-(1->4)-beta-D-GlcNAc-(1->4)-[alpha-L-Fuc-(1->6)]-beta-D-GlcNAc}-L-asparaginyl-[protein] + CMP + H(+) [RHEA:85395] PMID:37632720
  an N(4)-{beta-D-Gal-(1->4)-beta-D-GlcNAc-(1->2)-alpha-D-Man-(1->3)-[beta-D-GlcNAc-(1->4)]-[beta-D-Gal-(1->4)-beta-D-GlcNAc-(1->2)-alpha-D-Man-(1->6)]-beta-D-Man-(1->4)-beta-D-GlcNAc-(1->4)-[alpha-L-Fuc-(1->6)]-beta-D-GlcNAc}-L-asparaginyl-[protein] + CMP-N-acetyl-beta-neuraminate => an N(4)-{alpha-Neu5Ac-(2->6)-beta-D-Gal-(1->4)-beta-D-GlcNAc-(1->2)-alpha-D-Man-(1->3)-[beta-D-GlcNAc-(1->4)]-[beta-D-Gal-(1->4)-beta-D-GlcNAc-(1->2)-alpha-D-Man-(1->6)]-beta-D-Man-(1->4)-beta-D-GlcNAc-(1->4)-[alpha-L-Fuc-(1->6)]-beta-D-GlcNAc}-L-asparaginyl-[protein] + CMP + H(+) [RHEA:84035] PMID:36280670, PMID:37632720
  an N(4)-{beta-D-Gal-(1->4)-beta-D-GlcNAc-(1->2)-alpha-D-Man-(1->3)-[beta-D-GlcNAc-(1->4)]-[alpha-Neu5Ac-(2->3)-beta-D-Gal-(1->4)-beta-D-GlcNAc-(1->2)-alpha-D-Man-(1->6)]-beta-D-Man-(1->4)-beta-D-GlcNAc-(1->4)-[alpha-L-Fuc-(1->6)]-beta-D-GlcNAc}-L-asparaginyl-[protein] + CMP-N-acetyl-beta-neuraminate => an N(4)-{alpha-Neu5Ac-(2->6)-beta-D-Gal-(1->4)-beta-D-GlcNAc-(1->2)-alpha-D-Man-(1->3)-[beta-D-GlcNAc-(1->4)]-[alpha-Neu5Ac-(2->3)-beta-D-Gal-(1->4)-beta-D-GlcNAc-(1->2)-alpha-D-Man-(1->6)]-beta-D-Man-(1->4)-beta-D-GlcNAc-(1->4)-[alpha-L-Fuc-(1->6)]-beta-D-GlcNAc}-L-asparaginyl-[protein] + CMP + H(+) [RHEA:85403] PMID:37632720
  an N(4)-{alpha-Neu5Ac-(2->6)-beta-D-Gal-(1->4)-beta-D-GlcNAc-(1->2)-alpha-D-Man-(1->3)-[beta-D-GlcNAc-(1->4)]-[beta-D-Gal-(1->4)-beta-D-GlcNAc-(1->2)-alpha-D-Man-(1->6)]-beta-D-Man-(1->4)-beta-D-GlcNAc-(1->4)-[alpha-L-Fuc-(1->6)]-beta-D-GlcNAc}-L-asparaginyl-[protein] + CMP-N-acetyl-beta-neuraminate => an N(4)-{alpha-Neu5Ac-(2->6)-beta-D-Gal-(1->4)-beta-D-GlcNAc-(1->2)-alpha-D-Man-(1->3)-[beta-D-GlcNAc-(1->4)]-[alpha-Neu5Ac-(2->6)-beta-D-Gal-(1->4)-beta-D-GlcNAc-(1->2)-alpha-D-Man-(1->6)]-beta-D-Man-(1->4)-beta-D-GlcNAc-(1->4)-[alpha-L-Fuc-(1->6)]-beta-D-GlcNAc}-L-asparaginyl-[protein] + CMP + H(+) [RHEA:84039] PMID:36280670
  Regulation: Inhibited by CTP.
  Location: Golgi apparatus, Golgi stack membrane; Single-pass type II membrane protein. Secreted
  Function: Transfers sialic acid from CMP-sialic acid to galactose-containing acceptor substrates. In B lymphocytes, generates neuraminidase-sensitive lymphocyte cell-surface differentiation antigens, such as CDw75, HB-6 and CD76 (PubMed:1730763). Sialylates complex-type N-glycans attached on the fragment crystallizable (Fc) of IgGs conferring anti-inflammatory effector functions. Preferentially monosialylates the alpha(1->3) mannose antenna of Fc glycoforms with subsequent disialylation occurring at a much slower rate.
  Evidence for the pathway: experimental (PMID:27872474, PMID:29133956, PMID:36280670)
Member: Alpha-N-acetylgalactosaminide alpha-2,6-sialyltransferase 1, gene ST6GALNAC1, UniProt Q9NSC7, EC 2.4.3.3
  a beta-D-galactosyl-(1->3)-N-acetyl-alpha-D-galactosaminyl derivative + CMP-N-acetyl-beta-neuraminate => a beta-D-galactosyl-(1->3)-[N-acetyl-alpha-neuraminyl-(2->6)]-N-acetyl-alpha-D-galactosaminyl derivative + CMP + H(+) [RHEA:11136] PMID:16319059, PMID:35303419
  a 3-O-[N-acetyl-alpha-D-galactosaminyl]-L-seryl-[protein] + CMP-N-acetyl-beta-neuraminate => a 3-O-[N-acetyl-alpha-neuraminosyl-(2->6)-N-acetyl-alpha-D-galactosaminyl]-L-seryl-[protein] + CMP + H(+) [RHEA:81647] PMID:31719620
  a 3-O-[N-acetyl-alpha-D-galactosaminyl]-L-threonyl-[protein] + CMP-N-acetyl-beta-neuraminate => a 3-O-[N-acetyl-alpha-neuraminosyl-(2->6)-N-acetyl-alpha-D-galactosaminyl]-L-threonyl-[protein] + CMP + H(+) [RHEA:81643] PMID:10536037, PMID:15466199, PMID:31719620
  a 3-O-[beta-D-galactosyl-(1->3)-N-acetyl-alpha-D-galactosaminyl]-L-seryl-[protein] + CMP-N-acetyl-beta-neuraminate => a 3-O-{beta-D-galactosyl-(1->3)-[N-acetyl-alpha-neuraminosyl-(2->6)]-N-acetyl-alpha-D-galactosaminyl}-L-seryl-[protein] + CMP + H(+) [RHEA:81655] PMID:31719620
  a 3-O-[beta-D-galactosyl-(1->3)-N-acetyl-alpha-D-galactosaminyl]-L-threonyl-[protein] + CMP-N-acetyl-beta-neuraminate => a 3-O-{beta-D-galactosyl-(1->3)-[N-acetyl-alpha-neuraminosyl-(2->6)]-N-acetyl-alpha-D-galactosaminyl}-L-threonyl-[protein] + CMP + H(+) [RHEA:81651]
  a 3-O-[N-acetyl-alpha-neuraminyl-(2->3)-beta-D-galactosyl-(1->3)-N-acetyl-alpha-D-galactosaminyl]-L-threonyl-[protein] + CMP-N-acetyl-beta-neuraminate => a 3-O-{alpha-Neu5Ac-(2->3)-beta-D-Gal-(1->3)-[alpha-Neu5Ac-(2->6)]-alpha-D-GalNAc}-L-threonyl-[protein] + CMP + H(+) [RHEA:81659] PMID:15466199
  Location: Golgi apparatus membrane; Single-pass type II membrane protein
  Function: Protein sialyltransferase specifically expressed in goblet cells that plays a key role in intestinal host-commensal homeostasis (PubMed:35303419). Conjugates sialic acid with an alpha-2-6 linkage to N-acetylgalactosamine (GalNAc) glycan chains linked to serine or threonine in glycoproteins (PubMed:10536037, PubMed:15466199, PubMed:16319059, PubMed:31719620, PubMed:35303419). Catalyzes the formation of the sialyl-Tn (S-Tn) antigen, an antigen found in intestinal goblet cells, as well as ulcerative colitis (UC) and various cancers (PubMed:15466199, PubMed:16319059, PubMed:31719620, PubMed:35303419). Protein sialylation in globlet cells is essential for mucus integrity and is required to protect the intestinal mucus against excessive bacterial proteolytic degradation (PubMed:35303419).
  Evidence for the pathway: experimental (PMID:16319059, PMID:35303419)
Member: Alpha-N-acetylgalactosaminide alpha-2,6-sialyltransferase 2, gene ST6GALNAC2, UniProt Q9UJ37, EC 2.4.3.3
  a beta-D-galactosyl-(1->3)-N-acetyl-alpha-D-galactosaminyl derivative + CMP-N-acetyl-beta-neuraminate => a beta-D-galactosyl-(1->3)-[N-acetyl-alpha-neuraminyl-(2->6)]-N-acetyl-alpha-D-galactosaminyl derivative + CMP + H(+) [RHEA:11136] PMID:10742600, PMID:29251719
  a 3-O-[N-acetyl-alpha-D-galactosaminyl]-L-threonyl-[protein] + CMP-N-acetyl-beta-neuraminate => a 3-O-[N-acetyl-alpha-neuraminosyl-(2->6)-N-acetyl-alpha-D-galactosaminyl]-L-threonyl-[protein] + CMP + H(+) [RHEA:81643] PMID:15466199
  a 3-O-[N-acetyl-alpha-neuraminyl-(2->3)-beta-D-galactosyl-(1->3)-N-acetyl-alpha-D-galactosaminyl]-L-threonyl-[protein] + CMP-N-acetyl-beta-neuraminate => a 3-O-{alpha-Neu5Ac-(2->3)-beta-D-Gal-(1->3)-[alpha-Neu5Ac-(2->6)]-alpha-D-GalNAc}-L-threonyl-[protein] + CMP + H(+) [RHEA:81659] PMID:15466199
  Location: Golgi apparatus membrane; Single-pass type II membrane protein
  Evidence for the pathway: experimental (PMID:10742600, PMID:29251719)
Member: Alpha-N-acetylgalactosaminide alpha-2,6-sialyltransferase 3, gene ST6GALNAC3, UniProt Q8NDV1, EC 2.4.3.7
  an alpha-Neu5Ac-(2->3)-beta-D-Gal-(1->3)-D-GlcNAc derivative + CMP-N-acetyl-beta-neuraminate => an alpha-Neu5Ac-(2->3)-beta-D-Gal-(1->3)-[alpha-Neu5Ac-(2->6)]-D-GlcNAc derivative + CMP + H(+) [RHEA:53896] PMID:16169874, PMID:17123352
  a ganglioside GM1b (d18:1(4E)) + CMP-N-acetyl-beta-neuraminate => a ganglioside GD1alpha (d18:1(4E)) + CMP + H(+) [RHEA:41968] PMID:16169874, PMID:17123352
  a globoside MSGG + CMP-N-acetyl-beta-neuraminate => a globoside DSGG + CMP + H(+) [RHEA:56088] PMID:17123352
  3-O-[alpha-Neu5Ac-(2->3)-beta-D-Gal-(1->3)-alpha-D-GalNAc]-L-Ser-[protein] + CMP-N-acetyl-beta-neuraminate => a 3-O-{alpha-Neu5Ac-(2->3)-beta-D-Gal-(1->3)-[alpha-Neu5Ac-(2->6)]-alpha-D-GalNAc}-L-seryl-[protein] + CMP + H(+) [RHEA:65280] PMID:16169874, PMID:17123352
  3-O-[alpha-Neu5Ac-(2->3)-beta-D-Gal-(1->3)-alpha-D-GalNAc]-L-Thr-[protein] + CMP-N-acetyl-beta-neuraminate => a 3-O-{alpha-Neu5Ac-(2->3)-beta-D-Gal-(1->3)-[alpha-Neu5Ac-(2->6)]-alpha-D-GalNAc}-L-threonyl-[protein] + CMP + H(+) [RHEA:65284] PMID:16169874, PMID:17123352
  Location: Golgi apparatus membrane; Single-pass type II membrane protein
  Evidence for the pathway: curator inference (PMID:16169874, PMID:17123352)
Member: Alpha-N-acetyl-neuraminyl-2,3-beta-galactosyl-1,3-N-acetyl-galactosaminide alpha-2,6-sialyltransferase, gene ST6GALNAC4, UniProt Q9H4F1, EC 2.4.3.7
  an alpha-Neu5Ac-(2->3)-beta-D-Gal-(1->3)-D-GlcNAc derivative + CMP-N-acetyl-beta-neuraminate = an alpha-Neu5Ac-(2->3)-beta-D-Gal-(1->3)-[alpha-Neu5Ac-(2->6)]-D-GlcNAc derivative + CMP + H(+) [RHEA:53896]
  N-acetyl-alpha-neuraminosyl-(2->3)-beta-D-galactosyl-(1->3)-N-acetyl-D-galactosamine + CMP-N-acetyl-beta-neuraminate => N-acetyl-alpha-neuraminosyl-(2->3)-beta-D-galactosyl-(1->3)-[N-acetyl-alpha-neuraminosyl-(2->6)]-N-acetyl-D-galactosamine + CMP + H(+) [RHEA:65288]
  a ganglioside GM1b (d18:1(4E)) + CMP-N-acetyl-beta-neuraminate => a ganglioside GD1alpha (d18:1(4E)) + CMP + H(+) [RHEA:41968]
  3-O-[alpha-Neu5Ac-(2->3)-beta-D-Gal-(1->3)-alpha-D-GalNAc]-L-Ser-[protein] + CMP-N-acetyl-beta-neuraminate => a 3-O-{alpha-Neu5Ac-(2->3)-beta-D-Gal-(1->3)-[alpha-Neu5Ac-(2->6)]-alpha-D-GalNAc}-L-seryl-[protein] + CMP + H(+) [RHEA:65280]
  3-O-[alpha-Neu5Ac-(2->3)-beta-D-Gal-(1->3)-alpha-D-GalNAc]-L-Thr-[protein] + CMP-N-acetyl-beta-neuraminate => a 3-O-{alpha-Neu5Ac-(2->3)-beta-D-Gal-(1->3)-[alpha-Neu5Ac-(2->6)]-alpha-D-GalNAc}-L-threonyl-[protein] + CMP + H(+) [RHEA:65284]
  Location: Golgi apparatus membrane; Single-pass type II membrane protein
  Evidence for the pathway: by similarity
Member: Alpha-N-acetylneuraminide alpha-2,8-sialyltransferase, gene ST8SIA1, UniProt Q92185, EC 2.4.3.8
  an N-acetyl-alpha-neuraminyl-(2->3)-beta-D-galactosyl derivative + CMP-N-acetyl-beta-neuraminate = an N-acetyl-alpha-neuraminyl-(2->8)-N-acetyl-alpha-neuraminyl-(2->3)-beta-D-galactosyl derivative + CMP + H(+) [RHEA:19313] PMID:18348864, PMID:22885356, PMID:7937974, PMID:8058740, PMID:8195250, PMID:8631981, PMID:8706663
  a ganglioside GM3 (d18:1(4E)) + CMP-N-acetyl-beta-neuraminate => a ganglioside GD3 (d18:1(4E)) + CMP + H(+) [RHEA:41760] PMID:18348864, PMID:22885356, PMID:7937974, PMID:8058740, PMID:8195250, PMID:8631981, PMID:8706663
  a ganglioside GD3 (d18:1(4E)) + CMP-N-acetyl-beta-neuraminate => a ganglioside GT3 (d18:1(4E)) + CMP + H(+) [RHEA:41764] PMID:22885356, PMID:8631981
  a ganglioside GD1a (d18:1(4E)) + CMP-N-acetyl-beta-neuraminate => a ganglioside GT1a (d18:1(4E)) + CMP + H(+) [RHEA:41768] PMID:8706663
  a ganglioside GT1b (d18:1(4E)) + CMP-N-acetyl-beta-neuraminate => a ganglioside GQ1b (d18:1(4E)) + CMP + H(+) [RHEA:41772] PMID:8706663
  a ganglioside GM1b (d18:1(4E)) + CMP-N-acetyl-beta-neuraminate => a ganglioside GD1c (d18:1(4E)) + CMP + H(+) [RHEA:47576] PMID:8706663
  a ganglioside GD3 + CMP-N-acetyl-beta-neuraminate => a ganglioside GT3 + CMP + H(+) [RHEA:77295] PMID:8631981
  [alpha-N-acetylneuraminyl-(2->8)](n)-alpha-N-acetylneuraminyl-(2->8)-alpha-N-acetylneuraminyl-(2->3)-beta-D-galactosyl-(1->4)-beta-D-glucosyl-(1<->1)-ceramide + CMP-N-acetyl-beta-neuraminate => [alpha-N-acetylneuraminyl-(2->8)](n+1)-alpha-N-acetylneuraminyl-(2->8)-alpha-N-acetylneuraminyl-(2->3)-beta-D-galactosyl-(1->4)-beta-D-glucosyl-(1<->1)-ceramide + CMP + H(+) [RHEA:77371] PMID:8631981
  Location: Golgi apparatus membrane; Single-pass type II membrane protein
Member: Alpha-2,8-sialyltransferase 8B, gene ST8SIA2, UniProt Q92186, EC 2.4.3.-
  [N-acetyl-alpha-D-neuraminosyl-(2->8)](n) + CMP-N-acetyl-beta-neuraminate => [N-acetyl-alpha-D-neuraminosyl-(2->8)](n+1) + CMP + H(+) [RHEA:77367] PMID:10766765, PMID:11744634, PMID:28810663, PMID:9054414, PMID:9774483
  Location: Golgi apparatus membrane; Single-pass type II membrane protein. Secreted. Cell membrane
  Function: Catalyzes the transfer of a sialic acid from a CMP-linked sialic acid donor onto a terminal alpha-2,3-, alpha-2,6-, or alpha-2,8-linked sialic acid of an N-linked glycan acceptor through alpha-2,8-linkages (Probable) (PubMed:10766765, PubMed:11744634, PubMed:9054414, PubMed:9774483). Therefore, participates in polysialic acid synthesis on various sialylated N-acetyllactosaminyl oligosaccharides (alpha-2,3-, alpha-2,6-, or alpha-2,8-linked sialic acid), including NCAM1, NCAM1 N-glycans, FETUB N-glycans, and to a lesser extent sialylparagloboside (SPG) and AHSG, which does not require the initial addition of an alpha 2,8-sialic acid (Probable) (PubMed:7559389). However, does not exhibit sialic acid-polymerase activity (By similarity). Catalyzes polysialic acid synthesis in the hippocampal on NCAM1 and supports neurite outgrowth (PubMed:9054414). ST8SIA2-mediated polysialylation influences on oligodendrocyte differentiation and may promote the integrity of myelin and axons (By similarity).
  Evidence for the pathway: experimental (PMID:10766765, PMID:11744634, PMID:28810663, PMID:9054414, PMID:9774483)
Member: Alpha-N-acetylneuraminate alpha-2,8-sialyltransferase ST8SIA3, gene ST8SIA3, UniProt O43173, EC 2.4.3.-, 2.4.3.8
  [N-acetyl-alpha-D-neuraminosyl-(2->8)](n) + CMP-N-acetyl-beta-neuraminate => [N-acetyl-alpha-D-neuraminosyl-(2->8)](n+1) + CMP + H(+) [RHEA:77367] PMID:10766765, PMID:9826427
  alpha-Neu5Ac-(2->3)-beta-D-Gal-(1->4)-6S-D-GlcNAc + CMP-N-acetyl-beta-neuraminate => alpha-Neu5Ac-(2->8)-alpha-Neu5Ac-(2->3)-beta-D-Gal-(1->4)-6S-D-GlcNAc + CMP + H(+) [RHEA:77391] PMID:26192331
  a ganglioside GM3 (d18:1(4E)) + CMP-N-acetyl-beta-neuraminate => a ganglioside GD3 (d18:1(4E)) + CMP + H(+) [RHEA:41760]
  a ganglioside GM3 + CMP-N-acetyl-beta-neuraminate => a ganglioside GD3 + CMP + H(+) [RHEA:48288]
  an N-acetyl-alpha-neuraminyl-(2->3)-beta-D-galactosyl derivative + CMP-N-acetyl-beta-neuraminate => an N-acetyl-alpha-neuraminyl-(2->8)-N-acetyl-alpha-neuraminyl-(2->3)-beta-D-galactosyl derivative + CMP + H(+) [RHEA:19313]
  an N-acetyl-alpha-neuraminyl-(2->3)-beta-D-galactosyl-(1->4)-N-acetyl-beta-D-glucosaminyl derivative + CMP-N-acetyl-beta-neuraminate => an alpha-Neu5Ac-(2->8)-alpha-Neu5Ac-(2->3)-beta-D-Gal-(1->4)-beta-D-GlcNAc derivative + CMP + H(+) [RHEA:77387]
  Location: Golgi apparatus membrane; Single-pass type II membrane protein
  Evidence for the pathway: experimental (PMID:9826427, PMID:10766765, PMID:26192331)
Member: CMP-N-acetylneuraminate-poly-alpha-2,8-sialyltransferase, gene ST8SIA4, UniProt Q92187, EC 2.4.3.-
  [N-acetyl-alpha-D-neuraminosyl-(2->8)](n) + CMP-N-acetyl-beta-neuraminate => [N-acetyl-alpha-D-neuraminosyl-(2->8)](n+1) + CMP + H(+) [RHEA:77367] PMID:10766765, PMID:11279095, PMID:28810663, PMID:9774483
  Location: Golgi apparatus membrane; Single-pass type II membrane protein. Secreted
  Evidence for the pathway: experimental (PMID:10766765, PMID:11279095, PMID:28810663, PMID:9774483)
Member: Alpha-2,8-sialyltransferase 8E, gene ST8SIA5, UniProt O15466, EC 2.4.99.-
  a ganglioside GT1b (d18:1(4E)) + CMP-N-acetyl-beta-neuraminate => a ganglioside GQ1b (d18:1(4E)) + CMP + H(+) [RHEA:41772] PMID:9199191
  a ganglioside GD3 (d18:1(4E)) + CMP-N-acetyl-beta-neuraminate => a ganglioside GT3 (d18:1(4E)) + CMP + H(+) [RHEA:41764] PMID:9199191
  a ganglioside GD1a (d18:1(4E)) + CMP-N-acetyl-beta-neuraminate => a ganglioside GT1a (d18:1(4E)) + CMP + H(+) [RHEA:41768] PMID:9199191
  a ganglioside GM1b (d18:1(4E)) + CMP-N-acetyl-beta-neuraminate => a ganglioside GD1c (d18:1(4E)) + CMP + H(+) [RHEA:47576] PMID:9199191
  a ganglioside GQ1c (d18:1(4E)) + CMP-N-acetyl-beta-neuraminate => a ganglioside GP1c (d18:1(4E)) + CMP + H(+) [RHEA:47592]
  Location: Golgi apparatus membrane; Single-pass type II membrane protein
  Function: Involved in the synthesis of gangliosides GD1c, GT1a, GQ1b, GP1c and GT3 from GD1a, GT1b, GM1b and GD3 respectively.
  Evidence for the pathway: experimental (PMID:9199191)
Member: Alpha-2,8-sialyltransferase 8F, gene ST8SIA6, UniProt P61647, EC 2.4.99.-
  a ganglioside GM3 + CMP-N-acetyl-beta-neuraminate = a ganglioside GD3 + CMP + H(+) [RHEA:48288]
  a ganglioside GM3 (d18:1(4E)) + CMP-N-acetyl-beta-neuraminate = a ganglioside GD3 (d18:1(4E)) + CMP + H(+) [RHEA:41760]
  a ganglioside GD1a (d18:1(4E)) + CMP-N-acetyl-beta-neuraminate = a ganglioside GT1a (d18:1(4E)) + CMP + H(+) [RHEA:41768]
  a ganglioside GD1a + CMP-N-acetyl-beta-neuraminate = a ganglioside GT1a + CMP + H(+) [RHEA:48912]
  a ganglioside GM1b (d18:1(4E)) + CMP-N-acetyl-beta-neuraminate = a ganglioside GD1c (d18:1(4E)) + CMP + H(+) [RHEA:47576]
  a ganglioside GM1b + CMP-N-acetyl-beta-neuraminate = a ganglioside GD1c + CMP + H(+) [RHEA:48916]
  a ganglioside GM4 (d18:1(4E)) + CMP-N-acetyl-beta-neuraminate = an N-acetyl-alpha-neuraminosyl-(2->8)-N-acetyl-alpha-neuraminosyl-(2->3)-beta-D-galactosyl-(1<->1')-N-acylsphing-4-enine + CMP + H(+) [RHEA:48924]
  N-acetyl-alpha-neuraminosyl-(2->3)-beta-D-galactosyl-(1<->1')-ceramide + CMP-N-acetyl-beta-neuraminate = N-acetyl-alpha-neuraminosyl-(2->8)-N-acetyl-alpha-neuraminosyl-(2->3)-beta-D-galactosyl-(1<->1')-ceramide + CMP + H(+) [RHEA:48928]
  a ganglioside GT1b (d18:1(4E)) + CMP-N-acetyl-beta-neuraminate = a ganglioside GQ1b (d18:1(4E)) + CMP + H(+) [RHEA:41772]
  a ganglioside GT1b + CMP-N-acetyl-beta-neuraminate = a ganglioside GQ1b + CMP + H(+) [RHEA:48932]
  Location: Golgi apparatus membrane; Single-pass type II membrane protein
  Function: Alpha-2,8-sialyltransferase that prefers O-glycans to N-glycans or glycolipids as acceptor substrates. The minimal acceptor substrate is the NeuAc-alpha-2,3(6)-Gal sequence at the non-reducing end of their carbohydrate groups.
Member: Dolichyl-diphosphooligosaccharide--protein glycosyltransferase subunit STT3A, gene STT3A, UniProt P46977, EC 2.4.99.18
  a di-trans,poly-cis-dolichyl diphosphooligosaccharide + L-asparaginyl-[protein] = N(4)-(oligosaccharide-(1->4)-N-acetyl-beta-D-glucosaminyl-(1->4)-N-acetyl-beta-D-glucosaminyl)-L-asparaginyl-[protein] + a di-trans,poly-cis-dolichyl diphosphate + H(+) [RHEA:22980] PMID:19167329, PMID:31296534, PMID:38670073, PMID:39509507
  Cofactors: Mg(2+), Mn(2+)
  Regulation: STT3A, but not STT3B, is specifically inhibited by the N-glycosylation inhibitor NGI-235, which prevents productive binding pose of the glycan donor in the active site of STT3A.
  Location: Endoplasmic reticulum. Endoplasmic reticulum membrane; Multi-pass membrane protein
  Evidence for the pathway: experimental (PMID:19167329, PMID:31831667, PMID:38670073, PMID:39509507)
Member: Dolichyl-diphosphooligosaccharide--protein glycosyltransferase subunit STT3B, gene STT3B, UniProt Q8TCJ2, EC 2.4.99.18
  a di-trans,poly-cis-dolichyl diphosphooligosaccharide + L-asparaginyl-[protein] = N(4)-(oligosaccharide-(1->4)-N-acetyl-beta-D-glucosaminyl-(1->4)-N-acetyl-beta-D-glucosaminyl)-L-asparaginyl-[protein] + a di-trans,poly-cis-dolichyl diphosphate + H(+) [RHEA:22980] PMID:19167329, PMID:22607976, PMID:31296534
  Cofactors: Mg(2+), Mn(2+)
  Location: Endoplasmic reticulum. Endoplasmic reticulum membrane; Multi-pass membrane protein
  Function: Catalytic subunit of the oligosaccharyl transferase (OST) complex that catalyzes the initial transfer of a defined glycan (Glc(3)Man(9)GlcNAc(2) in eukaryotes) from the lipid carrier dolichol-pyrophosphate to an asparagine residue within an Asn-Xaa-Ser/Thr consensus motif in nascent polypeptide chains, the first step in protein N-glycosylation (PubMed:19167329, PubMed:31296534, PubMed:31831667, PubMed:39509507). N-glycosylation occurs cotranslationally and the complex associates with the Sec61 complex at the channel-forming translocon complex that mediates protein translocation across the endoplasmic reticulum (ER) (PubMed:19167329, PubMed:31296534, PubMed:31831667, PubMed:39509507). All subunits are required for a maximal enzyme activity. This subunit contains the active site and the acceptor peptide and donor lipid-linked oligosaccharide (LLO) binding pockets (PubMed:19167329, PubMed:31296534, PubMed:31831667, PubMed:39509507). STT3B is present in a small subset of OST complexes (OST-B) and mediates both cotranslational and post-translational N-glycosylation of target proteins: STT3B-containing complexes are required for efficient post-translational glycosylation and while they are less competent than STT3A-containing complexes for cotranslational glycosylation, they have the ability to mediate glycosylation of some nascent sites that are not accessible for STT3A (PubMed:19167329, PubMed:22607976, PubMed:31296534, PubMed:39509507). STT3B-containing complexes also act post-translationally and mediate modification of skipped glycosylation sites in unfolded proteins (PubMed:19167329, PubMed:22607976, PubMed:39509507). Plays a role in ER-associated degradation (ERAD) pathway that mediates ubiquitin-dependent degradation of misfolded endoplasmic reticulum proteins by mediating N-glycosylation of unfolded proteins, which are then recognized by the ERAD pathway and targeted for degradation (PubMed:19167329, PubMed:22607976). Mediates glycosylation of the disease variant AMYL-TTR 'Asp-38' of TTR at 'Asn-118', leading to its degradation (PubMed:19167329, PubMed:22607976).
  Evidence for the pathway: experimental (PMID:19167329, PMID:22607976, PMID:31296534, PMID:31831667, PMID:39509507)
Member: Dolichyl-diphosphooligosaccharide--protein glycosyltransferase subunit TMEM258, gene TMEM258, UniProt P61165
  Location: Membrane; Multi-pass membrane protein. Endoplasmic reticulum. Cytoplasm
  Function: Subunit of the oligosaccharyl transferase (OST) complex that catalyzes the initial transfer of a defined glycan (Glc(3)Man(9)GlcNAc(2) in eukaryotes) from the lipid carrier dolichol-pyrophosphate to an asparagine residue within an Asn-Xaa-Ser/Thr consensus motif in nascent polypeptide chains, the first step in protein N-glycosylation (PubMed:31831667). N-glycosylation occurs cotranslationally and the complex associates with the Sec61 complex at the channel-forming translocon complex that mediates protein translocation across the endoplasmic reticulum (ER). All subunits are required for a maximal enzyme activity (PubMed:26472760, PubMed:27974209). Involved in ER homeostasis in the colonic epithelium (By similarity).
  Evidence for the pathway: experimental (PMID:31831667)
Member: Protein O-mannosyl-transferase TMTC1, gene TMTC1, UniProt Q8IUR5, EC 2.4.1.109
  a di-trans,poly-cis-dolichyl beta-D-mannosyl phosphate + L-seryl-[protein] => 3-O-(alpha-D-mannosyl)-L-seryl-[protein] + a di-trans,poly-cis-dolichyl phosphate + H(+) [RHEA:17377] PMID:28973932
  a di-trans,poly-cis-dolichyl beta-D-mannosyl phosphate + L-threonyl-[protein] => 3-O-(alpha-D-mannosyl)-L-threonyl-[protein] + a di-trans,poly-cis-dolichyl phosphate + H(+) [RHEA:53396] PMID:28973932
  Location: Membrane; Multi-pass membrane protein. Endoplasmic reticulum
  Evidence for the pathway: experimental (PMID:28973932)
Member: Protein O-mannosyl-transferase TMTC2, gene TMTC2, UniProt Q8N394, EC 2.4.1.109
  a di-trans,poly-cis-dolichyl beta-D-mannosyl phosphate + L-seryl-[protein] => 3-O-(alpha-D-mannosyl)-L-seryl-[protein] + a di-trans,poly-cis-dolichyl phosphate + H(+) [RHEA:17377] PMID:28973932
  a di-trans,poly-cis-dolichyl beta-D-mannosyl phosphate + L-threonyl-[protein] => 3-O-(alpha-D-mannosyl)-L-threonyl-[protein] + a di-trans,poly-cis-dolichyl phosphate + H(+) [RHEA:53396] PMID:28973932
  Location: Membrane; Multi-pass membrane protein. Endoplasmic reticulum
  Function: Transfers mannosyl residues to the hydroxyl group of serine or threonine residues. The 4 members of the TMTC family are O-mannosyl-transferases dedicated primarily to the cadherin superfamily, each member seems to have a distinct role in decorating the cadherin domains with O-linked mannose glycans at specific regions. Also acts as O-mannosyl-transferase on other proteins such as PDIA3.
  Evidence for the pathway: experimental (PMID:28973932)
Member: Protein O-mannosyl-transferase TMTC3, gene TMTC3, UniProt Q6ZXV5, EC 2.4.1.109
  a di-trans,poly-cis-dolichyl beta-D-mannosyl phosphate + L-seryl-[protein] => 3-O-(alpha-D-mannosyl)-L-seryl-[protein] + a di-trans,poly-cis-dolichyl phosphate + H(+) [RHEA:17377] PMID:28973932
  a di-trans,poly-cis-dolichyl beta-D-mannosyl phosphate + L-threonyl-[protein] => 3-O-(alpha-D-mannosyl)-L-threonyl-[protein] + a di-trans,poly-cis-dolichyl phosphate + H(+) [RHEA:53396] PMID:28973932
  Location: Membrane; Multi-pass membrane protein. Endoplasmic reticulum
  Evidence for the pathway: experimental (PMID:28973932)
Member: Protein O-mannosyl-transferase TMTC4, gene TMTC4, UniProt Q5T4D3, EC 2.4.1.109
  a di-trans,poly-cis-dolichyl beta-D-mannosyl phosphate + L-seryl-[protein] => 3-O-(alpha-D-mannosyl)-L-seryl-[protein] + a di-trans,poly-cis-dolichyl phosphate + H(+) [RHEA:17377] PMID:28973932
  a di-trans,poly-cis-dolichyl beta-D-mannosyl phosphate + L-threonyl-[protein] => 3-O-(alpha-D-mannosyl)-L-threonyl-[protein] + a di-trans,poly-cis-dolichyl phosphate + H(+) [RHEA:53396] PMID:28973932
  Location: Membrane; Multi-pass membrane protein. Endoplasmic reticulum
  Evidence for the pathway: experimental (PMID:28973932)
Member: Dolichyl-diphosphooligosaccharide--protein glycosyltransferase subunit TUSC3, gene TUSC3, UniProt Q13454
  Location: Endoplasmic reticulum membrane; Multi-pass membrane protein
  Function: Acts as accessory component of the N-oligosaccharyl transferase (OST) complex which catalyzes the transfer of a high mannose oligosaccharide from a lipid-linked oligosaccharide donor to an asparagine residue within an Asn-Xaa-Ser/Thr consensus motif in nascent polypeptide chains. Involved in N-glycosylation of STT3B-dependent substrates. Specifically required for the glycosylation of a subset of acceptor sites that are near cysteine residues; in this function seems to act redundantly with MAGT1. In its oxidized form proposed to form transient mixed disulfides with a glycoprotein substrate to facilitate access of STT3B to the unmodified acceptor site. Also has oxidoreductase-independent functions in the STT3B-containing OST complex possibly involving substrate recognition. Could indirectly play a role in Mg(2+) transport (PubMed:19717468).
Member: UDP-glucose:glycoprotein glucosyltransferase 1, gene UGGT1, UniProt Q9NYU2, EC 2.4.1.-
  N(4)-(alpha-D-Man-(1->2)-alpha-D-Man-(1->2)-alpha-D-Man-(1->3)-[alpha-D-Man-(1->2)-alpha-D-Man-(1->3)-[alpha-D-Man-(1->2)-alpha-D-Man-(1->6)]-alpha-D-Man-(1->6)]-beta-D-Man-(1->4)-beta-D-GlcNAc-(1->4)-beta-D-GlcNAc)-L-asparaginyl-[protein] (N-glucan mannose isomer 9A1,2,3B1,2,3) + UDP-alpha-D-glucose = N(4)-(alpha-D-Glc-(1->3)-alpha-D-Man-(1->2)-alpha-D-Man-(1->2)-alpha-D-Man-(1->3)-[alpha-D-Man-(1->2)-alpha-D-Man-(1->3)-[alpha-D-Man-(1->2)-alpha-D-Man-(1->6)]-alpha-D-Man-(1->6)]-beta-D-Man-(1->4)-beta-D-GlcNAc-(1->4)-beta-D-GlcNAc)-L-asparaginyl-[protein] + UDP + H(+) [RHEA:61304] PMID:10694380, PMID:40267907
  Cofactors: Ca(2+), Mn(2+)
  Regulation: Catalytic activity is enhanced by complex formation with SELENOF.
  Location: Endoplasmic reticulum lumen. Endoplasmic reticulum-Golgi intermediate compartment
  Function: Recognizes glycoproteins with minor folding defects. Reglucosylates single N-glycans near the misfolded part of the protein, thus providing quality control for protein folding in the endoplasmic reticulum. Reglucosylated proteins are recognized by calreticulin for recycling to the endoplasmic reticulum and refolding or degradation.
  Evidence for the pathway: experimental (PMID:10694380, PMID:24415556)
Member: UDP-glucose:glycoprotein glucosyltransferase 2, gene UGGT2, UniProt Q9NYU1, EC 2.4.1.-
  N(4)-(alpha-D-Man-(1->2)-alpha-D-Man-(1->2)-alpha-D-Man-(1->3)-[alpha-D-Man-(1->2)-alpha-D-Man-(1->3)-[alpha-D-Man-(1->2)-alpha-D-Man-(1->6)]-alpha-D-Man-(1->6)]-beta-D-Man-(1->4)-beta-D-GlcNAc-(1->4)-beta-D-GlcNAc)-L-asparaginyl-[protein] (N-glucan mannose isomer 9A1,2,3B1,2,3) + UDP-alpha-D-glucose = N(4)-(alpha-D-Glc-(1->3)-alpha-D-Man-(1->2)-alpha-D-Man-(1->2)-alpha-D-Man-(1->3)-[alpha-D-Man-(1->2)-alpha-D-Man-(1->3)-[alpha-D-Man-(1->2)-alpha-D-Man-(1->6)]-alpha-D-Man-(1->6)]-beta-D-Man-(1->4)-beta-D-GlcNAc-(1->4)-beta-D-GlcNAc)-L-asparaginyl-[protein] + UDP + H(+) [RHEA:61304] PMID:24415556
  Cofactors: Ca(2+), Mn(2+)
  Regulation: Ethylenediaminetetraacetic acid completely abolishes catalytic activity (PubMed:24415556). Catalytic activity is enhanced by complex formation with SELENOF (PubMed:24415556).
  Location: Endoplasmic reticulum lumen. Endoplasmic reticulum-Golgi intermediate compartment
  Evidence for the pathway: experimental (PMID:24415556)

Pathway: protein glycosylation (protein modification) in Homo sapiens (Human). (part 6 of 6)
